MNXR96743: Citrate transport in via Co complex

Reaction: PMF [side 1] + citrate [side 1] + Co(2+) [side 1] = PMF [side 2] + citrate [side 2] + Co(2+) [side 2]
Mass and charge balanced. Transport between compartments.
Compounds:
- PMF (MNXM01; mnx:PMF), H, charge 1, SMILES [H+]
- citrate (MNXM1107752; chebi:16947), C6H5O7, charge -3, SMILES O=C([O-])CC(O)(CC(=O)[O-])C(=O)[O-]
- Co(2+) (MNXM90960; chebi:48828), Co, charge 2, SMILES [Co+2]

The same reaction in each source database:
- BiGG CITt13 (Citrate transport in via Co complex): Citrate [cytosol] + Co2+ [cytosol] + H+ [cytosol] = Citrate [extracellular] + Co2+ [extracellular] + H+ [extracellular]
- ModelSEED rxn05522 (citrate transport in via Co complex; CITt13): H+ [outside] + Citrate [outside] + Co2+ [outside] = H+ [inside] + Citrate [inside] + Co2+ [inside]
